Organism: Haloarcula marismortui (strain ATCC 43049 / DSM 3752 / JCM 8966 / VKM B-1809) (Halobacterium marismortui)

Sub-pathway: L-lysine from L-alpha-aminoadipate (Thermus route)
Step 3 of 5: Putative [LysW]-L-2-aminoadipate/[LysW]-L-glutamate phosphate reductase, gene lysY (rrnAC2678), UniProt Q5UZ50, EC 1.2.1.103, 1.2.1.106
  [amino-group carrier protein]-C-terminal-N-(1-carboxy-5-oxopentan-1-yl)-L-glutamine + phosphate + NADP(+) = [amino-group carrier protein]-C-terminal-N-(1-carboxy-5-phosphooxy-5-oxopentan-1-yl)-L-glutamine + NADPH + H(+) [RHEA:41948]
  [amino-group carrier protein]-C-terminal-gamma-(L-glutamyl-5-semialdehyde)-L-glutamate + phosphate + NADP(+) = [amino-group carrier protein]-C-terminal-gamma-(5-phospho-L-glutamyl)-L-glutamate + NADPH + H(+) [RHEA:52668]
  Location: Cytoplasm
  Function: Involved in both the arginine and lysine biosynthetic pathways.
  Evidence for the pathway: by sequence model

Pathway: L-lysine biosynthesis via AAA pathway (amino-acid biosynthesis) in Haloarcula marismortui (strain ATCC 43049 / DSM 3752 / JCM 8966 / VKM B-1809) (Halobacterium marismortui).
